Curated chemical-gene interactions, Comparative Toxicogenomics Database (part 1 of 2)
Organism: Homo sapiens

The compound results in decreased expression of mRNA:
- ADORA1, AMPH, APC, APP, ARHGAP5, ARHGDIA, ATP1B3, ATR, BAD, BAX, BCL2L1, BMP1, BNIP3, BRAF, CAPN2, CAPNS1, CASK, CASP8, CBLB, CCL3, CCNA2, CCNK, CCNT1, CCR1, CD47, CDC20, CDC25A, CDH2, CDH3, CDK9, CDKN1C, CDKN2D, CLK3, COMT, CPE, CREB1, CRYZ, CSNK1G2, CTNNB1, CTSL, CTTN, CUX1, CXCL5, CYP1B1, DAPK1, DDR2, DFFA, DFFB, DNAJC3, DNPH1, DST, E2F1, EFNA4, ELK1, ELOC, ELP1, EPS15, EPS8, ERBB2, ERBB4, ERCC2, ERCC5, ETS1, ETS2, ETV3, ETV6, EZR, F2R, FASTK, FECH, FGFR1, FOS, FUBP1, GAK, GATA3, GNAS, GNB1, GNB2, GPX2, GSK3B, GTF2B, HBEGF, HGF, HINT1, HIVEP2, HMGA1, HNF4A, HSPA2, ID1, IER3, IGF1R, IL12RB1, IL17A, IL18, IL3, IL6R, IL6ST, IL7R, IL9, ITGA5, ITGA6, ITGA7, ITGB6, ITSN1, JUN, JUND, LAT, LCAT, LCK, LYN, MAP2K5, MARCKSL1, MARK3, MCM4, MLH1, MNDA, MTOR, MYBL2, MYC, MYLK, NBN, NCK1, NECTIN1, NEO1, NF2, NFATC1, NFE2L1, NFIX, NFKB1, NFRKB, NFX1, NMB, NME2, NOS2, NR1I3, NR2F6, P2RX5, PAIP1, PCSK2, PDYN, PHB1, PIK3R2, POLB, POLD1, PPP1CA, PPP3CA, PRDM1, PRKDC, PTK2, PTPN1 (PMID 12419474)
- RALGDS, RARB, RBL2, REL, RPS6KA2, RXRB, SATB1, SELENBP1, SERPINB5, SERPINI1, SHOC2, SMAD1, SP2, SPRY2, STAT6, SYP, TADA3, TANK, TCF3, TERF1, TFDP2, TJP1, TNFAIP2, TNFRSF1A, TOP1, TOP2A, TRIM24, TSC2, TSG101, TSPAN31, UBE2A, XPC, YBX3, YES1, YWHAH, ZFP36, ZNF91 (PMID 12419474)
- MITF, TYR (PMID 23489423)
- SLC25A27 (PMID 20385226)

The compound results in increased expression of mRNA:
- ATG5, ATG7, CTSD, LAMP1, NEU1, SQSTM1 (PMID 35550146)
- COL1A1, MMP1, MMP2, TIMP1 (PMID 14672615)
- AKR1C3, AKR7A2, NQO1 (PMID 30849339)
- HMOX1 (PMID 23845594)
- TP53 (PMID 15607904)

The compound results in increased expression of protein:
- BAX, CDKN1A, TP53, TP63, TP73 (PMID 15607904)
- AKR1C3, AKR7A2 (PMID 22964423)
- ATF3 (PMID 19041636)
- BAD (PMID 24825450)
- COL1A1 (PMID 14672615)
- H2AX (PMID 34503147)
- HMOX1 (PMID 20638469)
- LAMP1 (PMID 35550146)
- NQO1 (PMID 29108775)

The compound binds to protein:
- ATP5F1A, DPYSL2, ENO1, SOD2, TPI1 (PMID 19374891)
- ABCC1 (PMID 15672542)
- ALDH3B1 (PMID 20699116)
- APOA1 (PMID 18778096)
- PIN1 (PMID 23231502)
- SCARB1 (PMID 22442701)

The compound analog binds to:
- GSTP1, HSP90AA1, HSPA1A, HSPA1L, HSPA5, HSPA9, HSPD1, PDIA3, PRDX1 (PMID 18232660)

The compound results in increased activity of protein:
- CASP3, MAPK8 (PMID 11488593)
- MMP1, MMP2 (PMID 14672615)
- AKT1 (PMID 23845594)
- CASP9 (PMID 24825450)
- CES2 (PMID 21878322)
- TRPA1 (PMID 17684094)

The compound results in decreased activity of protein:
- CES1 (PMID 21878322)
- H6PD (PMID 20211231)
- PON1 (PMID 15375178)
- TLR4 (PMID 19627980)
- TXN (PMID 17982132)

The compound results in increased phosphorylation of protein:
- MAPK8, MAPK9 (PMID 24825450)
- CREB1 (PMID 16337876)
- EIF2A (PMID 19041636)
- JUN (PMID 11488593)

The compound results in decreased phosphorylation of protein:
- AKT1, GSK3B (PMID 24825450)
- RB1 (PMID 15607904)

The compound results in decreased expression of protein:
- CCND2 (PMID 15607904)
- CTNNB1 (PMID 24825450)
- PPARG (PMID 27417252)

The compound binds to protein modified form:
- AGT (PMID 31144504)

The compound results in increased cleavage of protein:
- CASP3 (PMID 24825450)

The compound analog results in increased expression of:
- HMOX1 (PMID 18232660)

The compound results in increased expression of:
- HMOX1 (PMID 18232660)

The compound affects the localization of protein:
- NFE2L2 (PMID 29108775)

The compound results in increased degradation of protein:
- PARP1 (PMID 11488593)

The compound analog binds to protein:
- PKM (PMID 27978618)

The compound results in increased mutagenesis of gene:
- TP53 (PMID 11050162)

The compound affects the metabolism of protein:
- TXN (PMID 17982132)

Interactions in context:
- [GSTM1 protein co-treated with ABCC1 protein] results in increased susceptibility to the compound (PMID 21925487)
- the compound inhibits the reaction [ABCC2 protein results in increased transport of 5(6)-carboxy-2',7'-dichlorofluorescein] (PMID 19326901)
- Ascorbic Acid inhibits the reaction [the compound inhibits the reaction [ABCC2 protein results in increased transport of 5(6)-carboxy-2',7'-dichlorofluorescein]] (PMID 19326901)
- ACTB protein binds to the compound (PMID 20043646)
- ACTN1 protein binds to the compound (PMID 20043646)
- ACTN4 protein binds to the compound (PMID 20043646)
- the compound binds to and results in increased lipidation of AGT protein modified form (PMID 26111765)
- AGT protein modified form binds to the compound (PMID 20977208)
- AGT protein modified form results in increased chemical synthesis of [the compound binds to AGT protein modified form] (PMID 31144504)
- [AGT protein modified form results in increased chemical synthesis of Lipid Peroxides] which results in increased abundance of the compound (PMID 31144504)
- [Ascorbic Acid co-treated with Copper Sulfate] promotes the reaction [AGT protein modified form results in increased chemical synthesis of [the compound binds to AGT protein modified form]] (PMID 31144504)
- Losartan inhibits the reaction [[AGT protein modified form co-treated with Ascorbic Acid co-treated with Copper Sulfate] results in increased chemical synthesis of [the compound binds to AGT protein modified form]] (PMID 31144504)
- AKR1A1 protein results in increased reduction of the compound (PMID 10510318)
- AKR1B1 protein affects the reduction of the compound (PMID 11306073)
- AKR1B1 protein results in increased reduction of the compound (PMID 10510318, 21329684, 9890881)
- AKR1B1 protein results in increased reduction of the compound metabolite (PMID 21329684)
- AKR1B10 protein results in increased metabolism of the compound (PMID 27417252)
- AKR1B10 protein results in increased reduction of the compound (PMID 19013440, 21329684)
- Oleanolic Acid inhibits the reaction [AKR1B10 protein results in increased metabolism of the compound] (PMID 27417252)
- 7-hydroxycoumarin inhibits the reaction [AKR1C3 mutant form results in increased susceptibility to the compound] (PMID 22964423)
- AKR1C3 mutant form results in increased susceptibility to the compound (PMID 22964423)
- 7-hydroxycoumarin affects the reaction [AKR7A2 mutant form results in increased susceptibility to the compound] (PMID 22964423)
- AKR7A2 mutant form results in increased susceptibility to the compound (PMID 22964423)
- AKR7A2 protein affects the reaction [NFE2L2 protein affects the susceptibility to the compound] (PMID 30849339)
- AKR7A2 protein affects the susceptibility to the compound (PMID 30849339)
- AKR7A2 protein results in decreased susceptibility to the compound (PMID 22001351)
- ALDH1A1 protein results in increased oxidation of the compound (PMID 22339434)
- the compound binds to and results in decreased activity of ALDH2 protein (PMID 22339434)
- ALDH2 protein inhibits the reaction [Rotenone results in increased abundance of the compound] (PMID 25263579)
- ALDH2 protein results in increased oxidation of the compound (PMID 22339434)
- ALDH3A1 protein affects the susceptibility to the compound (PMID 15905174)
- ALDH3A1 protein results in decreased susceptibility to the compound (PMID 11306050)
- ALDH3A1 protein results in increased oxidation of the compound (PMID 22339434)
- ALDH3B1 protein results in decreased susceptibility to the compound (PMID 20699116)
- ALDH7A1 protein results in decreased susceptibility to the compound (PMID 21338592)
- ALDH7A1 protein results in increased metabolism of the compound (PMID 21338592)
- ALDOA protein binds to the compound (PMID 20043646)
- [[[APP protein modified form binds to Copper] which co-treated with Ascorbic Acid] results in increased oxidation of phosphatidylcholine hydroperoxide] which results in increased chemical synthesis of the compound (PMID 17964426)
- [APP protein modified form inhibits the reaction [[Copper co-treated with Ascorbic Acid] results in increased oxidation of phosphatidylcholine hydroperoxide]] which results in increased chemical synthesis of the compound (PMID 17964426)
- Deferoxamine inhibits the reaction [[[[APP protein modified form binds to Copper] which co-treated with Ascorbic Acid] results in increased oxidation of phosphatidylcholine hydroperoxide] which results in increased chemical synthesis of the compound] (PMID 17964426)
- Edetic Acid inhibits the reaction [[[[APP protein modified form binds to Copper] which co-treated with Ascorbic Acid] results in increased oxidation of phosphatidylcholine hydroperoxide] which results in increased chemical synthesis of the compound] (PMID 17964426)
- Trientine inhibits the reaction [[[[APP protein modified form binds to Copper] which co-treated with Ascorbic Acid] results in increased oxidation of phosphatidylcholine hydroperoxide] which results in increased chemical synthesis of the compound] (PMID 17964426)
- [[BGN mRNA alternative form binds to OTUB1 protein] which binds to and results in decreased ubiquitination of and results in increased stability of SLC7A11 protein] which results in decreased abundance of the compound (PMID 35234341)
- CA2 protein binds to the compound (PMID 20043646)
- CAP1 protein binds to the compound (PMID 20043646)
- CAPZB protein binds to the compound (PMID 20043646)
- [procymidone co-treated with iprodione co-treated with cyprodinil co-treated with fludioxonil co-treated with cyhalothrin co-treated with the compound] results in decreased expression of CDH1 protein (PMID 34503147)
- the compound binds to and results in increased alkylation of and results in decreased activity of CDK2 protein (PMID 26910110)
- CFL1 protein binds to the compound (PMID 20043646)
- CP protein affects the abundance of the compound (PMID 12572680)
- Acetylcysteine inhibits the reaction [the compound results in increased expression of CTSD mRNA] (PMID 35550146)
- TFEB protein affects the reaction [the compound results in increased expression of CTSD mRNA] (PMID 35550146)
- [CYP1A2 protein results in increased reduction of the compound] which results in increased chemical synthesis of 1,4-dihydroxy-2-nonene (PMID 21766881)
- CYP1A2 protein results in increased reduction of and results in increased oxidation of the compound (PMID 21766881)
- [CYP2B6 protein results in increased oxidation of the compound] which results in increased chemical synthesis of 4-hydroxy-2-nonenoic acid (PMID 21766881)
- [CYP2B6 protein results in increased reduction of the compound] which results in increased chemical synthesis of 1,4-dihydroxy-2-nonene (PMID 21766881)
- CYP2B6 protein results in increased reduction of and results in increased oxidation of the compound (PMID 21766881)
- [CYP2J2 protein results in increased oxidation of the compound] which results in increased chemical synthesis of 4-hydroxy-2-nonenoic acid (PMID 21766881)
- [CYP2J2 protein results in increased reduction of the compound] which results in increased chemical synthesis of 1,4-dihydroxy-2-nonene (PMID 21766881)
- CYP2J2 protein results in increased reduction of and results in increased oxidation of the compound (PMID 21766881)
- [[CYP3A4 protein co-treated with Oxygen co-treated with NADP] results in increased reduction of the compound] which results in increased chemical synthesis of 1,4-dihydroxy-2-nonene (PMID 21766881)
- [CYP3A4 protein co-treated with Oxygen co-treated with NADP] results in increased reduction of and results in increased oxidation of the compound (PMID 21766881)
- [CYP3A4 protein results in increased oxidation of the compound] which results in increased chemical synthesis of 4-hydroxy-2-nonenoic acid (PMID 21766881)
- DYNLT3 protein binds to the compound (PMID 20043646)
- the compound affects the reaction [Ethanol affects the expression of FXN protein] (PMID 33017621)
- GSTA1 protein results in decreased susceptibility to the compound (PMID 15829614)
- GSTA4 protein affects the metabolism of the compound (PMID 10514034, 11162605, 11302754)
- GSTA4 protein binds to and affects the metabolism of the compound (PMID 15829614)
- [GSTM1 protein co-treated with the compound] results in decreased abundance of Glutathione (PMID 21925487)
- GSTM2 protein results in decreased susceptibility to the compound (PMID 15829614)
- the compound binds to and results in decreased activity of GSTP1 protein (PMID 9463521)
- GSTP1 protein results in decreased susceptibility to the compound (PMID 15829614)
- [procymidone co-treated with iprodione co-treated with cyprodinil co-treated with fludioxonil co-treated with cyhalothrin co-treated with the compound] results in increased expression of H2AX protein (PMID 34503147)
- 2-(2-amino-3-methoxyphenyl)-4H-1-benzopyran-4-one inhibits the reaction [the compound results in increased expression of HMOX1 protein] (PMID 23845594)
- pyrazolanthrone inhibits the reaction [the compound results in increased expression of HMOX1 protein] (PMID 23845594)
- SB 203580 inhibits the reaction [the compound results in increased expression of HMOX1 protein] (PMID 23845594)
- Wortmannin inhibits the reaction [the compound results in increased expression of HMOX1 protein] (PMID 23845594)
- Acetylcysteine inhibits the reaction [the compound results in increased expression of LAMP1 protein] (PMID 35550146)
- TFEB protein affects the reaction [the compound results in increased expression of LAMP1 protein] (PMID 35550146)
- LRRC59 protein binds to the compound (PMID 20043646)
- the compound results in increased activity of and results in increased phosphorylation of MAPK1 protein (PMID 23845594)
- the compound results in increased phosphorylation of and results in increased activity of MAPK14 protein (PMID 12684028)
- Acetylcysteine inhibits the reaction [[the compound co-treated with Hydrogen Peroxide] results in increased activity of MAPK14 protein] (PMID 12684028)
- alpha-Tocopherol inhibits the reaction [[the compound co-treated with Hydrogen Peroxide] results in increased activity of MAPK14 protein] (PMID 12684028)
- Hydrogen Peroxide promotes the reaction [the compound results in increased phosphorylation of and results in increased activity of MAPK14 protein] (PMID 12684028)
- the compound results in increased activity of and results in increased phosphorylation of MAPK3 protein (PMID 23845594)
- the compound results in increased phosphorylation of and results in increased activity of MAPK8 protein (PMID 12684028)
- Hydrogen Peroxide promotes the reaction [the compound results in increased phosphorylation of and results in increased activity of MAPK8 protein] (PMID 12684028)
- NFE2L2 protein affects the susceptibility to the compound (PMID 30849339)
- PHGDH protein binds to the compound (PMID 20043646)
- PIN1 protein results in increased susceptibility to the compound (PMID 23231502)
- the compound binds to and results in decreased activity of PKM protein (PMID 27978618)
- the compound promotes the reaction [PKM protein binds to PKM protein] (PMID 27978618)
- the compound inhibits the reaction [PON1 protein results in increased hydrolysis of Paraoxon] (PMID 15375178)
- the compound inhibits the reaction [PON1 protein results in increased hydrolysis of phenylacetic acid] (PMID 15375178)
- RALBP1 protein results in decreased susceptibility to the compound (PMID 15950949)
- SAMHD1 protein binds to the compound (PMID 20043646)
- Tobacco Smoke Pollution promotes the reaction [the compound binds to SCARB1 protein] (PMID 22442701)
- SERBP1 protein binds to the compound (PMID 20043646)
- the compound binds to and results in decreased activity of SIRT3 protein (PMID 21449565)
- Acetylcysteine inhibits the reaction [the compound results in increased expression of SQSTM1 mRNA] (PMID 35550146)
- TFEB protein affects the reaction [the compound results in increased expression of SQSTM1 mRNA] (PMID 35550146)
- SRP9 protein binds to the compound (PMID 20043646)
- 1,2-bis(2-aminophenoxy)ethane N,N,N',N'-tetraacetic acid acetoxymethyl ester inhibits the reaction [the compound affects the localization of TFEB protein] (PMID 35550146)
- the compound results in decreased phosphorylation of and affects the localization of TFEB protein (PMID 35550146)
- Acetylcysteine inhibits the reaction [the compound affects the localization of TFEB protein] (PMID 35550146)
- TFEB protein affects the susceptibility to the compound (PMID 35550146)
- the compound inhibits the reaction [TLR4 protein binds to TLR4 protein] (PMID 19627980)
- [procymidone co-treated with iprodione co-treated with cyprodinil co-treated with fludioxonil co-treated with cyhalothrin co-treated with the compound] affects the expression of TP53BP1 protein (PMID 34503147)
- Ruthenium Red inhibits the reaction [the compound results in increased activity of TRPA1 protein] (PMID 17684094)
- TRPA1 gene mutant form inhibits the reaction [the compound results in increased activity of TRPA1 protein] (PMID 17684094, 17684094)
- TUBA1B protein binds to the compound (PMID 20043646)
- the compound results in increased activity of and results in increased ubiquitination of UBA1 protein (PMID 25714994)
- VDAC2 protein binds to the compound (PMID 20043646)
- VIM protein binds to the compound (PMID 20043646)

Effects on cell and tissue processes:
- the compound results in increased apoptotic process, in Bone Marrow, Cell Line, Tumor (PMID 12684028)

Compound: 4-hydroxy-2-nonenal (MeSH C027576)
